Dihydrotestosterone stimulates amino acid uptake and the expression of LAT2 in mouse skeletal muscle fibres through an ERK1/2-dependent mechanism
Dihydrotestosterone stimulates amino acid uptake and the expression of LAT2 in mouse skeletal muscle fibres through an ERK1/2-dependent mechanism. M M Hamdi, et al. J Physiol. 2011 Jul 15;589(Pt 14):3623-3640. PMC3167122, F10

A schematic diagram showing the cellular signalling pathway we suggest mediates the acute effects of DHT on amino acid in mammalian skeletal muscle fibre bundles. Our hypothesis is that DHT, through an unknown mechanism, activates the EGFR and this leads to the activation of RSK1/2 by ERK1/2. The activated RSK1/2 then increases the activity and expression of LAT2 (blue circle with a cross), which in turn increases the transport of Ile into the muscle fibre bundles. Additionally, RSK1/2 enhances the mRNA translation into proteins. Note that the transport of Ile is coupled to that of small neutral amino acids such as glutamine (Gln) that are transported into the cell by system A amino acid transporters such as SNAT2 (red circle with a cross). Thus, an increase in the activity of LAT2 indirectly increases the activity of SNAT2. The eventual effects of all these processes are to increase protein synthesis and hence skeletal muscle mass especially in fast-twitch muscle fibres.
